Text mining of the figure suggests these Homo sapiens genes: GYPC

Caption: Biosynthesis of plasmalogen initiates in peroxisomes, where dihydroxyacetone phosphate (DHAP) is acylated in its sn-1 position by glycerone phosphate O-acyltransferase (1: GNPAT), followed by formation of the characteristic ether linkage in the early precursor of plasmalogen via exchange of the sn-1 acyl group with an alkyl group by alkylglycerone phosphate synthase (2: AGPS). A fatty alcohol used for this introduction of the sn-1 alkyl ether group is derived from a fatty acid by the enzymatic action of fatty acyl-CoA reductase 1 (Far1) (). Far1 is known as a rate-determining enzyme of the plasmalogen synthesis pathway, whose level is regulated by a feedback mechanism in response to the plasmalogen level (; ). 1-O-alkyl-DHAP is reduced to 1-O-alkyl-2-hydroxy-glycero-3-phosphate (1-O-alkyl-2-hydroxy-G3P) by acyl/alkyl-DHAP reductase (3) located in both the peroxisomal and the ER membranes. Reaction proceeds in the ER to form 1-O-alkyl-2-acyl-G3P by alkyl/acyl-glycerophosphate acyltransferase (4) (), 1-O-alkyl-2-acyl-G by PA phosphatase named lipin (5) (), 1-O-alkyl-2-acyl-GPE (GPC) by the ethanolaminephosphotransferase (EPT) or cholinephosphotransferase (CPT) activity (6), and 1-O-alk-1′-enyl-2-acyl-GPE, that is, plasmenylethanolamine by plasmanylethanolamine desaturase (7). Plasmenylcholine is formed from plasmenylethanolamine in pathways either with or without replacement of the sn-2 acyl chain. One pathway without the acyl chain replacement is via formation of 1-O-alk-1′-enyl-2-acyl-G, such as by phospholipase C among several possible routes (8), followed by the plasmenylcholine formation by the CPT activity (15). Another pathway including the acyl chain replacement is via formation of 1-O-alk-1′-enyl-2-hydroxy-GPE by phospholipase A2 (9), and 1-O-alk-1′-enyl-2-hydroxy-GP either upon cleavage of the ethanolamine headgroup by lysophospholipase D (10) or upon cleavage of the phosphoethanolamine headgroup by lysophospholipase C (11) with subsequent phosphorylation by phosphotransferase (12). 1-O-alk-1′-enyl-2-hydroxy-GP is acylated by acyl-CoA acyltransferase (13) to form 1-O-alk-1′-enyl-2-acyl-GP, whose phosphate is released by phosphohydrolase (14) to form 1-O-alk-1′-enyl-2-acyl-G.
Paper: Plasmalogen loss caused by remodeling deficiency in mitochondria. Tomohiro Kimura, et al. Life Sci Alliance. 2019 Aug;2(4):e201900348. PMC6707388, Figure S2
Pathway figure: Biosynthesis pathway for plasmalogens [1-O-alk-1′-enyl-2-acyl-GPE (plasmenylethanolamine) and 1-O-alk-1′-enyl-2-acyl-GPC (plasmenylcholine)] in the cell (; ; )
